Organism: Yersinia pseudotuberculosis serotype O:3 (strain YPIII)

Sub-pathway: CMP-3-deoxy-D-manno-octulosonate from 3-deoxy-D-manno-octulosonate and CTP
Step 1 of 1: 3-deoxy-manno-octulosonate cytidylyltransferase, gene kdsB (YPK_2660), UniProt B1JQT6, EC 2.7.7.38
  3-deoxy-alpha-D-manno-oct-2-ulosonate + CTP = CMP-3-deoxy-beta-D-manno-octulosonate + diphosphate [RHEA:23448]
  Location: Cytoplasm
  Evidence for the pathway: by sequence model

Pathway: CMP-3-deoxy-D-manno-octulosonate biosynthesis (nucleotide-sugar biosynthesis) in Yersinia pseudotuberculosis serotype O:3 (strain YPIII).
